Caption: The known LitR pathway and relevant genes. At high cell densities, the quorum-sensing regulator LuxO is dephosphorylated, preventing Qrr1 expression and thus allowing for LitR production. LitR induces luminescence and inhibits motility. V. fischeri biofilms are composed of SYP (teal hexagons), cellulose polysaccharide (blue hexagons), and the LapV adhesin (orange line). Cellulose and LapV are produced by the bcs locus and lapV gene, respectively. LitR modulates biofilm formation by inhibiting bcs transcription. LitR also increases transcriptional activity of pdeV and VF_A1016 by directly binding to their regulatory region. PdeV is a phosphodiesterase whose activity indirectly results in cleavage of LapV from the surface of V. fischeri, leading to biofilm dispersal. The sensor kinase VF_A1016 also inhibits bcs transcription to control biofilm formation. Bolded/purple lines indicate connections uncovered in this work. OM, outer membrane; IM, inner membrane. Created in BioRender. Fung, B. (2025) https://BioRender.com/e94v572
Paper: Genetic and biochemical analyses reveal direct interactions between LitR and genes important for Vibrio fischeri physiology, including biofilm production. Brittany L. Fung, et al. J Bacteriol. 2025 Aug;207(8). PMC12369385, F1
Pathway figure: Known LitR pathway and relevant genes
